Glycine regulon
Corynebacterium kroppenstedtii DSM 44385, RegPrecise 3

Biological process: Glycine metabolism
Effector: Glycine
Regulator family: RF00504
Regulog: Glycine - Corynebacteriaceae
Regulator type: RNA regulatory element
Size: 3 genes in 1 operons
Method: comparative genomics reconstruction; positions are relative to the first gene's start codon

Regulated operons:
- gcvP-gcvT-gcvH. Element: GAGTTGCAACGGGAG... at -317 (score 37.9); GAGGCACCACTGGAA... at -200 (score 40.8). Genes: gcvP (ckrop_0298): Glycine dehydrogenase [decarboxylating] (glycine cleavage system P protein) (EC 1.4.4.2); gcvT (ckrop_0299): Aminomethyltransferase (glycine cleavage system T protein) (EC 2.1.2.10); gcvH (ckrop_0300): Glycine cleavage system H protein.
